Pathway: L-methionine biosynthesis via de novo pathway
Organism: Streptococcus pneumoniae (strain CGSP14)

Class: Amino-acid biosynthesis

Sub-pathway: O-acetyl-L-homoserine from L-homoserine
Step 1 of 1: Homoserine O-acetyltransferase, gene metAA (SPCG_1562), UniProt B2IR95, EC 2.3.1.31
  L-homoserine + acetyl-CoA = O-acetyl-L-homoserine + CoA [RHEA:13701]
  Location: Cytoplasm
  Function: Transfers an acetyl group from acetyl-CoA to L-homoserine, forming acetyl-L-homoserine.
  Evidence for the pathway: by sequence model
